ID signaling pathway
Organism: Pan troglodytes. WikiPathways WP934.
This pathway was inferred from Homo sapiens pathway WP53(r20789)] with a 71% conversion rate.
Classified as: Inhibitor of DNA binding signaling pathway

Inhibitor of DNA binding (ID) proteins are members of the helix-loop-helix (HLH) family of proteins which lack a DNA binding domain themselves but bind to other family members inhibiting their DNA binding capacity. This family of proteins is comprised of IDs 1, 2, 3 and 4. They can be stimulated by ligands such as the Vascular Endothelial Growth Factor (VEGF), TGF beta and the T cell receptor.

Source: NetPath http://www.netpath.org/pathways?path_id=NetPath_5

NetPath 5; cellmap:5 - Id Signaling Pathway
The Id Signaling Pathway was kindly reviewed by Jonathan Perk and other members of Robert Benezra’s lab. This cancer signaling pathway is available at Cancer Cell Map (http://cancer.cellmap.org) and NetPath (http://www.netpath.org) and is part of a collaborative project between the Computational Biology Center at Memorial Sloan-Kettering Cancer Center (http://cbio.mskcc.org), PandeyLab at Johns Hopkins University (http://pandeylab.igm.jhmi.edu) and Institute of Bioinformatics (http://www.ibioinformatics.org).  If you use this pathway, you must cite the Cancer Cell Map and NetPath websites until the pathway is published.

http://cancer.cellmap.org; http://www.netpath.org

How the pathway is wired (the order is not curated; it follows the arrows of the diagram):
1. D leads to SMAD1
2. SMAD5 leads to SMAD5 (dashed line)
3. SMAD4 leads to SMAD4 (dashed line)
4. SMAD1 leads to SMAD1 (dashed line)
5. ID2 leads to MSC
6. ID2 leads to ELK1
7. ID2 leads to ID2
8. ID2 leads to TCF3
9. ID2 leads to MYOG
10. ID2 leads to CDK2
11. ID2 leads to PAX8
12. ID2 leads to PAX2
13. CDK2 leads to ID2
14. CDK2 leads to ID3
15. CDK2 leads to CCNA2
16. CDK2 leads to CCNE1
17. ID3 -- P
18. ID3 leads to CDK2
19. D -- IGF1R
20. D leads to IRS1
21. IRS1 leads to PI3K
22. BMPR2 -- D
23. ACVRL1 -- D
24. D -- TCR
25. D leads to LCK
26. LCK leads to RAS
27. RAS leads to MAPK
28. MAPK leads to ERK
29. ATF3 leads to SMAD3
30. CTNNB1 leads to ID1
31. ID1 leads to PSMD4
32. ID1 leads to TERT
33. ID1 leads to NFKB1
34. ID1 leads to RELA
35. ID1 leads to ELK1
36. P -- ID2
37. P -- RB1

Also drawn, without a connecting line: ATF3; SMAD3

Members (51): ID1, ID2, ID3, ID4, RB1, RBL2, RBL1, TCF3, MYOD1, CDK2, CCNA2, CCNE1, ELK1, ELK4, ELK3, PSMD4, HES1, PAX5, PAX2, PAX8, MYF5, MYF6, MYOG, TCF12, SREBF1, MSC, IFI16, BMP2, BMPR2, FLT1, KDR, SMAD1, SMAD4, SMAD5, ATF3, SMAD3, TGIF1, ACVRL1, LCK, IGF1R, IGF1, IRS1, CTNNB1, TERT, NFKB1, RELA, BMP6, CD40LG, NGF, EGF, TCF4

Diagram labels: CY -> NU; Accession Number: NetPath 5; cellmap:5; Receptor; Ligand; Molecule in the Pathway; Proteins in a complex interaction; Enzyme complex; (Protein-protein interaction); Reaction through unknown mechanisms/molecules; Autophosphorylation; Acetylation; Deacetylation; Glycosylation; Methylation; Demethylation; Palmitoylation; Phosphorylation; Dephosphorylation; Proteolytic cleavage; Sumoylation; Desumoylation; Ubiquitination; Deubiquitination; Activation; Inhibition; Recruitment; Control; Translocation; Cytoplasm; Extracellular; Endosome; Endoplasmic reticulum; Golgi apparatus; Mitochondria; Nucleus; Plasma membrane